Pathway figure: Applications of metal-based nanomaterials in tumor immunotherapy
Paper: Unleashing the
Potential of Metal Ions in cGAS-STING
Activation: Advancing Nanomaterial-Based Tumor Immunotherapy. Xingyin Li, et al. ACS Omega. 2025 Apr 01;10(12). PMC11966298, F4
Automatic matches of the figure's words to Homo sapiens gene names (unchecked): CGAS, TBK1, IRF3

Caption: Applications of metal-based nanomaterials in tumor immunotherapy. Various metal-based nanomaterials activate the cGAS-STING signaling pathway to regulate the tumor immune microenvironment and induce tumor cell death. They also enhance immune activation and therapeutic efficacy through mechanisms such as oxidative stress, DNA damage, and boosting immune cell activity. These nanomaterials can be combined with radiotherapy, chemotherapy, and other therapeutic modalities for synergistic cancer treatment
